MIR125B1 (microRNA 125b-1)
Signalling relations curated in SPIKE. Organism: Homo sapiens.

- Member of: mir-125b (family)
- Downstream: MIR125B1 inhibits (-) TP53 by mrna stability [Wan 2011, PMID 21741842] [Hu 2010, PMID 20542001]
- Downstream: MIR125B1 inhibits (-) CDKN2A by mrna stability [Pogue 2010, PMID 20347935]
- Downstream: MIR125B1 inhibits (-) BMF by mrna stability [Xia 2009, PMID 19471102]
- Downstream: MIR125B1 inhibits (-) PRDM1 by mrna stability [Malumbres 2009, PMID 19047678]
- Downstream: MIR125B1 inhibits (-) IRF4 by mrna stability. B Cell [Malumbres 2009, PMID 19047678]
- Downstream: MIR125B1 inhibits (-) BAK1 by mrna stability [Zhou 2010, PMID 20460378]
- Downstream: MIR125B1 inhibits (-) SMO by mrna stability [Ferretti 2008, PMID 18756266]